thymidylate synthase (Thymidylate synthase, CDC21, UniProt P06785)

Organism: Saccharomyces cerevisiae S288C
EC: 2.1.1.45

Reactions catalysed:
Dihydrofolic acid + 5-Thymidylic acid => 5,10-Methylene-THF + dUMP
dUMP + 5,10-methenyltetrahydrofolate mono-L-glutamate => Dihydrofolic acid + 5-Thymidylic acid

Function:
Thymidylate synthase required for de novo biosynthesis of pyrimidine deoxyribonucleotides. Required for both nuclear and mitochondrial DNA synthesis.